MNXR202745: reaction in the MetaNetX namespace

Reaction: N-(1-deoxy-beta-D-fructopyranos-1-yl)-L-valine + O2 = (2S)-3-methyl-2-[(E)-{[(2R,3S,4R,5R)-2,3,4,5-tetrahydroxyoxan-2-yl]methylidene}amino]butanoate + H(+) + H2O2
Mass and charge balanced.
Compounds:
- N-(1-deoxy-beta-D-fructopyranos-1-yl)-L-valine (MNXM1409460; chebi:228146), C11H21NO7, charge 0, SMILES CC(C)[C@H]([NH2+]C[C@@]1(O)OC[C@@H](O)[C@@H](O)[C@@H]1O)C(=O)[O-]
- O2 (MNXM735438; chebi:15379), O2, charge 0, SMILES O=O
- (2S)-3-methyl-2-[(E)-{[(2R,3S,4R,5R)-2,3,4,5-tetrahydroxyoxan-2-yl]methylidene}amino]butanoate (MNXM1409461; chebi:228147), C11H18NO7, charge -1, SMILES CC(C)[C@H](/N=C/[C@@]1(O)OC[C@@H](O)[C@@H](O)[C@@H]1O)C(=O)[O-]
- H(+) (MNXM1; mnx:PROTON), H, charge 1, SMILES [H+]
- H2O2 (MNXM732620; chebi:16240), H2O2, charge 0, SMILES [H]OO[H]

The same reaction in each source database:
- Rhea 77811: N-(1-deoxy-beta-D-fructopyranos-1-yl)-L-valine + O2 = (2S)-3-methyl-2-[(E)-{[(2R,3S,4R,5R)-2,3,4,5-tetrahydroxyoxan-2-yl]methylidene}amino]butanoate + H2O2 + H(+)
